Text mining of the figure suggests these Homo sapiens genes: ACE2, GAS1, GSC2, SPI1

Caption: Regulation of cell wall gene expression during the cell cycle (A) and in response to external stimuli (B). Boxes contain genes whose expression is controlled by the same pathway or transcription factor. Genes are color coded: black, glucan synthesis; green, chitin synthesis; red, mannoprotein biosynthesis; gray, cell wall remodeling.
Paper: Cell Wall Assembly in Saccharomyces cerevisiae. Guillaume Lesage, et al. Microbiol Mol Biol Rev. 2006 Jun;70(2):317-343. PMC1489534, F3
Pathway figure: Regulation of cell wall gene expression during the cell cycle (A) and in response to external stimuli (B)
